Kinetic measurements of one enzymatic reaction
Zea mays: starch synthase (EC 2.4.1.21). Source: The citrate-stimulated starch synthase of starchy maize kernels: purification and properties (PMID 6449907).
  - forward direction; tissue kernel; activated by Citrate; pH 8.5, 37 °C; Km(ADP alpha-D-glucoside) 3.3e-05 M, concentration(ADP alpha-D-glucoside) 0.0007 M, concentration(Citrate) 0.5 M
Zea mays: starch synthase (EC 2.4.1.21), Ss1 (O49064). Source: Purification and characterization of soluble starch synthases from maize endosperm (PMID 10620332).
  - forward direction; tissue endosperm; activated by Citrate; pH 8, 37 °C; Km(ADP alpha-D-glucoside) 0.0003 ± 2e-05 M, concentration(ADP alpha-D-glucoside) 0 to 0.002 M, concentration(Citrate) 0.5 M, Vmax 4.067e-05 ± 1.167e-06 mol s^-1 g^-1

Reaction: (1,4-alpha-D-Glucosyl)n + ADP alpha-D-glucoside <-> ADP + (1,4-alpha-D-Glucosyl)n (SABIO-RK)